Pathway figure: Altered Developmental and Metabolic Gene Expression in Basil Interspecific Hybrids
Paper: Altered Developmental and Metabolic Gene Expression in Basil Interspecific Hybrids. Saumya Shah, et al. Plants (Basel). 2022 Jul;11(14):1873. PMC9321874, F7

Caption: Expression analysis of general phenylpropanoid pathway genes in interspecific hybrid F1 and amphidiploids. Colored pallet represents the FPKM values, numbers in green color display down−regulated genes and numbers in red color show up−regulated genes. Genes highlighted in blue color were not annotated in the transcriptome. Abbreviations: PAL, phenylalanine ammonia lyase; C4H, cinnamate 4−hydroxylase; 4CL, 4−coumarate: CoA, ligase; C3H, p−coumarate 3−hydroxylase; COMT, caffeoyl O−methyl transferase; CCoAOMT, caffeoyl−CoA O−methyl transferase; CCR, cinnamoyl−CoA reductase; CAD, cinnamyl alcohol dehydrogenase; CAAT, coniferyl alcohol acetyl transferase; EGS, eugenol synthase; EOMT, eugenol O−methyl transferase; F5H, Ferulate 5−hydroxylase; CHS, chalcone synthase; CHI, chalcone isomerase; F3H, flavanone 3−hydroxylase; F3′H, flavonoid 3′−hydroxylase; DFR, dihydroflavonol 4−reductase; ANS/LDOX, anthocyanidin synthase; UFGT, UDP−glucose:flavonoid 7−O−glucosyltransferase.
